Curated chemical-gene interactions, Comparative Toxicogenomics Database
Organism: Rattus norvegicus

The compound results in decreased expression of mRNA:
- Amh, Hsd3b1, Inha, Star (PMID 36410587)

The compound results in increased expression of mRNA:
- Bax, Bmp15, Ddx4, Pcna (PMID 36410587)

Effects on cell and tissue processes:
- the compound affects steroid metabolic process, in Plasma (PMID 36410587)
- [the compound affects steroid metabolic process] which results in decreased abundance of Corticosterone, in Plasma (PMID 36410587)

Compound: dimethomorph (MeSH C076154)
